a CDP-1-acyl-2-arachidonoyl-glycerol (cpd44188) in ModelSEED biochemistry

formula C33H48N3O15P2R, charge -2; SMILES *C(=O)OC[C@H](COP(=O)([O-])OP(=O)([O-])OC[C@H]1O[C@@H](n2ccc(N)nc2=O)[C@H](O)[C@@H]1O)OC(=O)CCC/C=C\C/C=C\C/C=C\C/C=C\CCCCC

MetaCyc CDP-1-Acyl-2-Arachidonoyl-Glycerols

Formed in:
- CTP + H+ + a 1-acyl-2-(5Z,8Z,11Z,14Z)-eicosatetraenoyl-sn-glycero-3-phosphate <=> PPi + a CDP-1-acyl-2-arachidonoyl-glycerol (rxn58816)
Consumed in:
- L-Inositol + a CDP-1-acyl-2-arachidonoyl-glycerol <=> CMP + H+ + a 1-acyl-2-(5Z,8Z,11Z,14Z-eicosatetraenoyl)-sn-glycero-3-phospho-(1D-myo-inositol) (rxn59859)